NOCT (Homo sapiens): relations recorded in Comparative Toxicogenomics Database
Pathway Commons computed the links between genes from records about chemicals. Many just mean that two genes share a chemical or a treatment in the cited papers.

NOCT has its expression controlled by NOG [PMID 27188386].
NOCT is affected by (-)-epigallocatechin 3-gallate [PMID 22079256]; 17beta-estradiol [PMID 23019147, 25210133]; Lactic Acid [PMID 30851411]; Licochalcone B [PMID 33647349]; N(alpha)-methyl-L-tryptophan [PMID 31054353]; S-(1,2-dichlorovinyl)-L-cysteine [PMID 35811015]; acrylamide [PMID 32763439]; aristolochic acid A [PMID 33212167]; avobenzone [PMID 31016361]; belinostat [PMID 27188386]; benzo[a]pyrene [PMID 22228805, 32234424]; bilirubin IXalpha [PMID 20196124]; bis(2-ethylhexyl) phthalate [PMID 31163220]; bisphenol A [PMID 29275510]; cisplatin [PMID 19561079, 27392435]; copper(II) sulfate [PMID 19549813]; crocidolite asbestos [PMID 18687144, 25757056]; cyclosporin A [PMID 25562108]; dicrotophos [PMID 28302478]; dorsomorphin [PMID 27188386]; doxorubicin [PMID 29803840]; entinostat [PMID 26272509, 27188386]; gold molecular entity [PMID 34973136]; lipopolysaccharide [PMID 35811015]; mercury dibromide [PMID 26272509, 27188386].
NOCT is affected by methylarsonous acid [PMID 24625837]; methylisothiazolinone [PMID 31629900]; methylmercury chloride [PMID 28001369]; nickel atom [PMID 23195993, 25583101]; panobinostat [PMID 26272509, 27188386]; paracetamol [PMID 21420995, 29067470, 33387578]; phenylmercury acetate [PMID 26272509, 27188386]; potassium chromate [PMID 22079256]; temozolomide [PMID 31758290]; titanium dioxide [PMID 34973136]; trichostatin A [PMID 24935251]; urethane [PMID 28818685]; valproic acid [PMID 17292431, 23179753, 24383497, 24935251, 25979313, 26272509 and 2 more].